Reaction: 3-Phospho-DNA (MNXM1101014) + a 5'-deoxycytosine-[DNA] (MNXM148791) = DNA-Cytosines (MNXM511576) + H2O (WATER)
Not balanced or not checked.
Compounds:
- 3-Phospho-DNA (MNXM1101014; seedM:cpd36366)
- a 5'-deoxycytosine-[DNA] (MNXM148791; metacycM:DNA-with-5-prime-deoxycytosine), C9H12N3O7P*, charge -1, SMILES [*]OP(=O)([O-])O[C@H]1C[C@H](N2C=CC(N)=NC2=O)O[C@@H]1CO
- DNA-Cytosines (MNXM511576; seedM:cpd26892), C9H11N3O10P2*2, charge -2, SMILES [*]OP(=O)([O-])OC[C@H]1O[C@@H](N2C=CC(N)=NC2=O)C[C@@H]1OP(=O)([O-])O[*]
- H2O (WATER; mnx:WATER), H2O, charge 0, SMILES [H]O[H]

The same reaction in each source database:
- ModelSEED: H2O + DNA-Cytosines = 3-Phospho-DNA + DNA-with-5-prime-deoxycytosine

Names: T4 deoxyribonuclease IV
EC numbers: 3.1.21.9 (T4 deoxyribonuclease IV)
Source identifiers: ModelSEED rxn43866
MetaNetX MNXR185409
